Organism: Homo sapiens

Regulation collected from pathway and interaction resources:
- AR (Androgen receptor) regulates transcription of [this gene product] [HTRIdb; PMID 20610535]
- FOXP3 (Forkhead box protein P3) regulates transcription of [this gene product] [HTRIdb; PMID 20554955]
- Binding partners, no direction known: [this gene product] [HINT, HPRD; PMID 36949045, 7615661, 7781747, 9628810]; BFSP2 [HINT, HPRD, HuRI; PMID 33961781, 7504675]; KRT27 [HINT, HuRI; PMID 33961781]; NUP62 [HuRI, InnateDB; PMID 25416956]; ZWINT [HINT, HuRI; PMID 33961781]

Intercellular roles and location: intracellular, plasma membrane

Target: BFSP1
Identifier: Q12934
Protein name: Filensin